NAD(+) biosynthesis in Cryptococcus deneoformans (strain B-3501A) (Cryptococcus neoformans var. neoformans serotype D)

Class: Cofactor biosynthesis

Sub-pathway: quinolinate from L-kynurenine
Step 1 of 3: Kynurenine 3-monooxygenase, gene BNA4 (CNBC3070), UniProt P0CO49, EC 1.14.13.9
  L-kynurenine + NADPH + O2 + H(+) = 3-hydroxy-L-kynurenine + NADP(+) + H2O [RHEA:20545]
  Cofactors: FAD
  Location: Mitochondrion outer membrane
  Evidence for the pathway: by sequence model
Step 2 of 3: Kynureninase, gene BNA5 (CNBC3200), UniProt P0CO53, EC 3.7.1.3
  L-kynurenine + H2O = anthranilate + L-alanine + H(+) [RHEA:16813]
  3-hydroxy-L-kynurenine + H2O = 3-hydroxyanthranilate + L-alanine + H(+) [RHEA:25143]
  Cofactors: pyridoxal 5'-phosphate
  Location: Cytoplasm
  Function: Catalyzes the cleavage of L-kynurenine (L-Kyn) and L-3-hydroxykynurenine (L-3OHKyn) into anthranilic acid (AA) and 3-hydroxyanthranilic acid (3-OHAA), respectively.
  Evidence for the pathway: by sequence model
Step 3 of 3: 3-hydroxyanthranilate 3,4-dioxygenase, gene BNA1 (CNBB0170), UniProt P0CL87, EC 1.13.11.6
  3-hydroxyanthranilate + O2 = (2Z,4Z)-2-amino-3-carboxymuconate 6-semialdehyde [RHEA:17953]
  Cofactors: Fe(2+)
  Location: Cytoplasm
  Evidence for the pathway: by sequence model
